MNXR198998: 2-hydroxy-3-methyl fatty-CoA formyl-CoA lyase (2-methyl branched fatty aldehyde-forming)

Reaction: 2-Hydroxy-3-methyl-fatty-acyl-CoA = 2-Methyl-branched fatty aldehyde + formyl-CoA
Not balanced or not checked.
Compounds:
- 2-Hydroxy-3-methyl-fatty-acyl-CoA (MNXM1562491; keggC:C22401), C25H41N7O18P3S*, charge 0, SMILES [*]C(C)C(O)C(=O)SCCNC(=O)CCNC(=O)[C@H](O)C(C)(C)COP(=O)(O)OP(=O)(O)OC[C@H]1O[C@@H](N2C=NC3=C2N=CN=C3N)[C@H](O)[C@@H]1OP(=O)(O)O
- 2-Methyl-branched fatty aldehyde (MNXM1562492; keggC:C22402), C3H5O*, charge 0, SMILES [*]C(C)C=O
- formyl-CoA (MNXM738242; chebi:57376), C22H32N7O17P3S, charge -4, SMILES CC(C)(COP(=O)([O-])OP(=O)([O-])OC[C@H]1O[C@@H](N2C=NC3=C2N=CN=C3N)[C@H](O)[C@@H]1OP(=O)([O-])[O-])[C@@H](O)C(=O)NCCC(=O)NCCSC=O
EC numbers: 4.1.2.63 (2-hydroxyacyl-CoA lyase)

The same reaction in each source database:
- KEGG R12799 (2-hydroxy-3-methyl fatty-CoA formyl-CoA lyase (2-methyl branched fatty aldehyde-forming)): 2-Hydroxy-3-methyl-fatty-acyl-CoA <=> 2-Methyl-branched fatty aldehyde + Formyl-CoA
